Curated chemical-gene interactions, Comparative Toxicogenomics Database
Organism: Mus musculus

The compound results in increased secretion of protein:
- Got1, Gpt (PMID 33498948)

Effects on cell and tissue processes:
- [the compound affects glucose homeostasis] which results in decreased abundance of Blood Glucose, in Serum (PMID 33498948)
- [the compound affects porphyrin-containing compound metabolic process] which results in increased abundance of Bilirubin, in Serum (PMID 33498948)

Compound: cyanoginosin-LA (MeSH C049865)
